# Depressive Syndrome
Organism: Homo sapiens
Source: DisGeNet, disease

Members (40):
ACSL4, ADORA2A, ALB, BDNF, CADM1, CNR2, COMT, CRH, CSF3, DIXDC1, DRD5, FGF2, FGFR1, FTH1, FTL, GHRL, GLO1, GNB1, GSK3A, GSK3B, HTR7, IFNA2, IL6, KCNK2, MIF, MTHFR, NOS1, NPY, NPY1R, NR3C1, POMC, PON1, PTGS2, RELN, S100A10, SELP, SLC6A4, SNAP25, SOD1, TPH2